TOR1A: pathway-derived functional interactions
Reactome functional interaction network. Organism: Homo sapiens.

TOR1A is functionally linked, without direction, to [same complex, same reaction, shared input] SNCA.
TOR1A is functionally linked, without direction, to [same complex, shared input] COPS2, COPS3, COPS4, COPS5, COPS6, COPS7A, COPS7B, COPS8, GPS1, STON2.